Workflow of Drugs to target pAthways by the Tissue Expression (DATE)
Tissue‐Specific Analysis of Pharmacological Pathways. Yun Hao, et al. CPT Pharmacometrics Syst Pharmacol. 2018 Jul;7(7):453-463. PMC6063738, F2

Workflow of Drugs to target pAthways by the Tissue Expression (DATE). A drug is first mapped to its target proteins using DrugBank. Then, tissue expression data are used to find the target protein that is highly expressed in each tissue. Next, two different processes were followed depending on whether the target protein is a G‐protein coupled receptor (GPCR) or not (GPCRs do not participate in the cellular activities directly, they pass the signals down to transducers). GPCRs are connected to downstream pathways using our previously developed method predicting GPCR downstream signaling pathways using the tissue expression (GOTE). In GOTE, the target GPCR is first mapped to the highly expressed transducers (G‐proteins or β‐arrestins) in the tissue. Then, for each transducer (G‐protein or β‐arrestin), a list of tissue‐specific binding proteins is obtained by combining BioGRID protein‐protein interaction data with the tissue expression of binding proteins. Pathway enrichment analysis is then performed based on the tissue‐specific binding proteins of each transducer using Fisher's exact test. For each pathway, the Z‐scores of all G‐proteins (or β‐arrestins) are combined into a single Z‐score using Stouffer's Method. Eventually, pathways with significant Z‐scores are connected to the drug in the tissue as G‐protein dependent pathways (GDPs; those that are associated with G‐proteins) or G‐protein independent pathways (GIPs; those that are associated with β‐arrestins). Non‐GPCRs are first connected to the annotated pathways. Then an expression Z‐score will be calculated for each annotated pathway to determine whether the pathway is highly expressed in the tissue, and the pathways with significant Z‐scores are connected to the drug in the tissue as non‐GPCR target pathways (NGPs).
